st3gal1l (ZFIN:ZDB-GENE-060321-2)
Organism: Danio rerio
Type: Gene Ontology causal activity model

Annotated activities:
- st3gal1l has beta-galactoside (CMP) alpha-2,3-sialyltransferase activity [PMID 15843597]